test231 (PW124187)

Organism: Homo sapiens
Category: Disease

Proteins
5'-nucleotidase (NT5E, P21589)

Compounds and other labels in the diagram
	 3,5,7,9,11,13,15-Heptaoxo-hexadecanoyl-[acp]; 7,9,12-Octaketide intermediate 1